V-type proton ATPase subunit H (VMA13, YPR036W, UniProt P41807); also called V-ATPase subunit H, V-ATPase 54 kDa subunit, Vacuolar proton pump subunit H

Organism: Saccharomyces cerevisiae S288C
Location: Vacuole membrane; Peripheral membrane protein
General function: Involved in identical protein binding
Specific function: Vacuolar ATPases regulate the organelle acidity. This subunit is essential for activity, but not assembly, of the enzyme complex

Gene Ontology
Component: macromolecular complex; protein complex; proton-transporting two-sector ATPase complex, catalytic domain; proton-transporting V-type ATPase, V1 domain; vacuolar proton-transporting V-type ATPase, V1 domain
Function: hydrogen ion transmembrane transporter activity; hydrolase activity, acting on acid anhydrides, catalyzing transmembrane movement of substances; binding; catalytic activity; transporter activity; transmembrane transporter activity; substrate-specific transmembrane transporter activity; ion transmembrane transporter activity; cation transmembrane transporter activity; hydrolase activity; inorganic cation transmembrane transporter activity; hydrolase activity, acting on acid anhydrides; monovalent inorganic cation transmembrane transporter activity; proton-transporting ATPase activity, rotational mechanism
Process: nitrogen compound metabolic process; cellular nitrogen compound metabolic process; nucleobase, nucleoside, nucleotide and nucleic acid metabolic process; nucleobase, nucleoside and nucleotide metabolic process; nucleoside phosphate metabolic process; metabolic process; nucleotide metabolic process; purine nucleotide metabolic process; purine nucleotide biosynthetic process; purine nucleoside triphosphate biosynthetic process; purine ribonucleoside triphosphate biosynthetic process; ATP biosynthetic process; ATP synthesis coupled proton transport

References
PMID 8349704, PMID 9169875, PMID 10954728, PMID 14562106, PMID 18407956, PMID 11416198